DMRTC1B (Homo sapiens): relations recorded in Comparative Toxicogenomics Database

DMRTC1B is affected by aflatoxin B1 [PMID 27153756]; valproic acid [PMID 29154799].